Exploration of the VE-cadherin structure and the transformations it undergoes when it comes into contact with VEGF-A
Microbial Metabolite Effects on Vasculogenic Mimicry in Metastatic Cancers. Mohammad Kamalabadi Farahani, et al. Cells. 2025 Jun;14(11). PMC12153797, F1

Exploration of the VE-cadherin structure and the transformations it undergoes when it comes into contact with VEGF-A. The principal component of adherens junctions is VE-cadherin, which associates with p120-catenin and β-catenin through its intracellular structure. The cytoplasmic structural domain of VE-cadherin allows it to associate with p120-catenin and β-catenin, as well as platelet hemoglobin. Also, it aids in connecting to the cytoskeletal F-actin through alpha-catenin, which leads to the assembly of the VE-cadherin–catenin complex. VE-cadherin assembles into clusters at the adherens junctions of resting endothelial cells, a state that phosphatases like VE-PTP and PTP-A help to maintain by preventing phosphorylation. The activation of VEGF-A triggers the binding of VEGF R2 with VE-Cadherin and Src, resulting in the breakdown of adherens junctions. VEGFR2 and Src kinase collaborate to phosphorylate VE-cadherin, which supports cell survival through the PI3K/AKT pathway and stimulates cell growth and migration through the ERK/MAPK pathway. Density-enhanced phosphatase-1 (DEP-1); C-terminal Src kinase (Csk). This figure was generated using BioRender software version 04

Possible Homo sapiens genes, matched automatically to the figure's text: SRC, CSK, PTK2
